Pathway figure: Proposed biosynthetic pathway for aziridine ring formation in the azicemicins
Paper: PMC3288687
